Olfr191 (MGI:MGI:3030025)
GO-CAM causal activity model. Organism: Mus musculus.

Annotated activities:
- Or5h23 acts causally upstream of or within sensory perception of smell [sequence alignment: PMID 14611657]
- Or5h23 acts causally upstream of or within G protein-coupled receptor signaling pathway [sequence alignment: PMID 14611657]
- Or5h23 has olfactory receptor activity [sequence alignment: PMID 14611657]
Other statements:
- Or5h23 (located in membrane) [sequence alignment: PMID 14611657]